arachidonic acid 5-hydroperoxide
Rattus norvegicus, Comparative Toxicogenomics Database, MeSH C025348

Effects on cell and tissue processes:
- arachidonic acid 5-hydroperoxide results in increased cell death, in Basophils, Cell Line, Tumor (PMID 8670223)
- GPX4 protein inhibits the reaction [arachidonic acid 5-hydroperoxide results in increased cell death], in Basophils, Cell Line, Tumor (PMID 8670223)
- [Tetrachlorodibenzodioxin results in increased regulation of fatty acid metabolic process] which results in decreased abundance of arachidonic acid 5-hydroperoxide, in Liver (PMID 28487374)
